Regulog: T-box(Thr) - Clostridiaceae
Species: Clostridiaceae
Database: RegPrecise 3
Biological process: Amino acid metabolism
Effector: Thr-tRNA
Regulator family: RF00230
Regulator type: RNA regulatory element
Genomes: Clostridium beijerincki NCIMB 8052 (2 genes); Clostridium perfringens ATCC 13124 (1 genes); Clostridium tetani E88 (1 genes); Clostridium acetobutylicum ATCC 824 (1 genes); Clostridium difficile 630 (1 genes); Clostridium sp. OhILAs (3 genes); Clostridium phytofermentans ISDg (2 genes); Clostridium novyi NT (1 genes); Clostridium cellulolyticum H10 (2 genes); Clostridium sp. SS2/1 (1 genes); Clostridium bolteae ATCC BAA-613 (1 genes); Clostridium botulinum A str. ATCC 3502 (1 genes); Clostridium leptum DSM 753 (1 genes); Clostridium bartlettii DSM 16795 (1 genes); Clostridium butyricum 5521 (2 genes); Clostridium nexile DSM 1787 (1 genes); Clostridium hiranonis DSM 13275 (1 genes); Clostridium sp. L2-50 (1 genes)

Regulated gene orthologs, most conserved first:
- thrZ (Threonyl-tRNA synthetase (EC 6.1.1.3)): 14 of 18 genomes (Cbei_3206, CTC02286, CAC2362, CD0574, Clos_1980, null, NT01CX_1760, Ccel_1372, CLOSS21_01453, CLOBOL_01887, CBO3138, CLOBAR_01310, CBY_1429, CLOHIR_01888)
- thrS (Threonyl-tRNA synthetase (EC 6.1.1.3)): 8 of 18 genomes (Cbei_0293, CPF_2631, null, Ccel_1373, CLOLEP_03968, CBY_3005, CLONEX_02841, CLOL250_02259)
- ilvA (Threonine dehydratase (EC 4.3.1.19)): 1 of 18 genomes (Clos_0846)
